Caption: Transcriptomic responses of the putative sorghum ABA signaling module. Arabidopsis proteins were used with BLAST to search the Phytozome database for sorghum orthologs of (i) the commitment enzyme in the ABA biosynthesis pathway, (ii) the ABA receptor proteins—pyrabactin resistance (PYR)/PYR1-like (PYL)/regulatory component of ABA receptor (RCAR), (iii) the protein phosphatase 2C (PP2C) proteins, and (iv) the sucrose non-fermenting-1 (SNF1)-related protein kinase 2 (SnRK2). The response of each gene to drought or ABA was searched in the Genevestigator database [] and the log2 ratio of treatment/control is provided in red font. The gene response data captured is from two field drought studies [,] and one laboratory-based ABA study []. Activation is denoted by a line with arrowhead, while protein inhibition is denoted by line ending with a T-junction. NCED, 9-cis-epoxycarotenoid dioxygenase; ns, no significant response.
Paper: Sorghum’s Whole-Plant Transcriptome and Proteome Responses to Drought Stress: A Review. Rudo Ngara, et al. Life (Basel). 2021 Jul;11(7):704. PMC8305457, F3
Pathway figure: Sorghum’s Whole-Plant Transcriptome and Proteome Responses to Drought Stress: A Review
